nf1a (ZFIN:ZDB-GENE-030131-4907)
Organism: Danio rerio
Type: Gene Ontology causal activity model

Annotated activities:
- nf1a acts causally upstream of or within heart development [PMID 19966217]
- nf1a acts causally upstream of or within negative regulation of ERK1 and ERK2 cascade [PMID 20858602]
- nf1a acts causally upstream of or within oligodendrocyte progenitor proliferation [PMID 20858602]
- nf1a acts causally upstream of or within blood vessel development [PMID 19966217]
- nf1a acts causally upstream of or within habituation [PMID 25176649]
- nf1a acts causally upstream of or within regulation of glial cell differentiation [PMID 22773753]
- nf1a acts causally upstream of or within regulation of cell cycle [PMID 27130733]
- nf1a acts causally upstream of or within regulation of glial cell proliferation [PMID 22773753]
- nf1a acts causally upstream of or within memory [PMID 25176649]